A biosynthetic gene cluster
Organism: Leptolyngbya sp. PCC 7375 (NCBI taxon 102129)
Biosynthetic class: PKS, Type I (ketide length 14; cyclases LeptM, LeptQ, LeptL, LeptP)
Locus: BK010645.1
Annotation: completeness unknown, quality questionable, entry retired (validation failed).

Genes, in cluster order
- leptA (DAC80086.1): ABC transporter permease/secreted hydrolase
- leptB (DAC80087.1): hypothetical protein
- leptC (DAC80088.1): hypothetical protein
- leptD (DAC80089.1): class III lipase
- leptE (DAC80090.1): alpha/beta hydrolase/AT. predicted role: biosynthetic, additional; domains Abhydrolase_6, PF00561
- leptF (DAC80091.1): class III lipase
- leptG (DAC80092.1): class III lipase
- leptH (DAC80093.1): 3-oxoacyl-acyl-carrier protein synthase. predicted role: biosynthetic; domain order PKS_KS(Iterative-KS)
- leptI (DAC80094.1): ACP. predicted role: biosynthetic, additional; domain order PP-binding
- leptJ (DAC80095.1): AT (malonyl-CoA). predicted role: biosynthetic; domain order PKS_AT
- leptK (DAC80096.1): malonyl CoA-acyl carrier protein transacylase. predicted role: biosynthetic; domain order PKS_AT
- leptL (DAC80097.1): PKS (DH-FkbM-FkbH-ACP-KS-ECH-ECH-ACP-ACP-KS-KR-ACP-KS). predicted role: biosynthetic; domain order PKS_DH2 - FkbH - ACP - PKS_KS(Trans-AT-KS) - Trans-AT_docking - ECH - ECH - ACP_beta - ACP_beta - PKS_KS(Trans-AT-KS) - Trans-AT_docking - PKS_KR - PP-binding - PKS_KS(Trans-AT-KS) - Trans-AT_docking - PKS_KR
- leptM (DAC80098.1): PKS (MT-ACP-KS-KR-ACP-KS-KR-MT-ACP-KS-KR-ACP-KS-ACP-ACP-KS-MT- KR-ACP). predicted role: biosynthetic; domain order cMT - PP-binding - PKS_KS(Trans-AT-KS) - Trans-AT_docking - PKS_KR - PKS_PP - PKS_KS(Trans-AT-KS) - Trans-AT_docking - PKS_KR - cMT - PP-binding - PKS_KS(Trans-AT-KS) - Trans-AT_docking - PKS_KR - PKS_PP - PKS_KS(Trans-AT-KS) - Trans-AT_docking - ACP_beta - ACP_beta - PKS_KS(Trans-AT-KS) - Trans-AT_docking - cMT - PKS_KR - PP-binding
- leptN (DAC80099.1): Ser/Thr protein kinase
- leptO (DAC80100.1): flavin-dependent mono-oxygenase. predicted role: other
- leptP (DAC80101.1): PKS (KS-ACP-KS-KR-ACP-KS-DH-PS-KR-ACP-KS-ACP). predicted role: biosynthetic; domain order PKS_KS(Trans-AT-KS) - PP-binding - PKS_KS(Trans-AT-KS) - Trans-AT_docking - PKS_KR - PP-binding - PKS_KS(Trans-AT-KS) - Trans-AT_docking - PKS_DH2 - PS - PKS_KR - PKS_PP - PKS_KS(Trans-AT-KS) - Trans-AT_docking - ACP_beta
- leptQ (DAC80102.1): PKS (ACP-KS-KR-ACP-KS-ACP-ACP-ACP-KS-ACP-C). predicted role: biosynthetic; domain order ACP_beta - PKS_KS(Trans-AT-KS) - Trans-AT_docking - PKS_KR - PKS_PP - PKS_KS(Trans-AT-KS) - Trans-AT_docking - ACP_beta - ACP_beta - ACP_beta - PKS_KS(Trans-AT-KS) - PKS_DHt - PP-binding - Condensation_DCL
- leptR (DAC80103.1): FAD-dependent halogenase
- leptS (DAC80104.1): hydrolase
- leptT (DAC80105.1): hypothetical protein
- leptU (DAC80106.1): PPTase. predicted role: biosynthetic, additional; domain order ACPS
- leptV (DAC80107.1): long-chain fatty acid CoA-ligase. predicted role: biosynthetic, additional; domain order Condensation_LCL
- leptW (DAC80108.1): enoyl-CoA hydratase. predicted role: biosynthetic, additional; domain order ECH
- leptX (DAC80109.1): enoyl-CoA hydratase. predicted role: biosynthetic, additional; domain order ECH
- leptY (DAC80110.1): HMG-CoA synthase. predicted role: biosynthetic; domains Chal_sti_synt_N
- leptZ (DAC80111.1): type IV secretion protein Rhs/WD40 repeat containing protein
- leptAA (DAC80112.1): type IV secretion protein Rhs/WD40 repeat containing protein. predicted role: other
- LeptA: ABC transporter permease/secreted hydrolase
- LeptB: hypothetical protein
- LeptC
- LeptD: class III lipase
- LeptE: alpha/beta hydrolase/AT
- LeptF: class III lipase
- LeptG: class III lipase
- LeptH: 3-oxoacyl-acyl-carrier protein synthase
- LeptI: ACP
- LeptJ: AT (malonyl-CoA)
- LeptK: malonyl CoA-acyl carrier protein transacylase
- LeptL: PKS (DH-FkbM-FkbH-ACP-KS-ECH-ECH- ACP-ACP-KS-KR-ACP-KS-KR)
- LeptM: PKS (MT-ACP-KS-KR-ACP-KS-KR-MT- ACP-KS-KR-ACP-KS-ACP-ACP-KS-MT- KR-ACP)
- LeptN: Ser/Thr protein kinase
- LeptO: Flavin dependent mono-oxygenase
- LeptP: PKS (KS-ACP-KS-KR-ACP-KS-DH-PS- KR-ACP-KS-ACP)
- LeptQ: PKS (ACP-KS-KR-ACP-KS-ACP-ACP- ACP-KS-ACP-C)
- LeptR: FAD-dependent halogenase
- LeptS: hydrolase
- LeptT: hypothetical protein
- LeptU: PPTase
- LeptV: long-chain fatty acid CoA-ligase
- LeptW: enoyl-CoA hydratase
- LeptX: enoyl-CoA hydratase
- LeptY: HMG-CoA synthase
- LeptZ: Type IV secretion protein Rhs/WD40 repeat containing protein
- LeptAA: type IV secretion protein Rhs/WD40 repeat containing protein

References: PMID 31308532

This cluster makes leptolyngbyalide A, leptolyngbyalide B, leptolyngbyalide C (MIBiG BGC0001837).

Compounds
- leptolyngbyalide A: C57H99BrO12, 1054.6320 Da; class Fatty acid derivate, Macrocyclic polyketide; moieties brominated; SMILES C=C(CC(CC(O)C(C)C(O)CC(O)C(C)(C)C(O)C/C(C)=C/C(O)C1(C)OC2CC(C)CC(O)CC(C)CC(C)=CC(=O)OC1C2)OC(=O)CCCCCCCCCCCCCCC)/C(=C\Br)OC; structure evidence: NMR [PMID 31308532]; Mass spectrometry [PMID 31308532]; database ids chebi:212082, pubchem:146683568, npatlas:NPA027171
- leptolyngbyalide B: C57H100O12, 976.7215 Da; class Fatty acid derivate, Macrocyclic polyketide; SMILES C=C(CC(CC(O)C(C)C(O)CC(O)C(C)(C)C(O)C/C(C)=C/C(O)C1(C)OC2CC(C)CC(O)CC(C)CC(C)=CC(=O)OC1C2)OC(=O)CCCCCCCCCCCCCCC)C(=C)OC; structure evidence: NMR [PMID 31308532]; Mass spectrometry [PMID 31308532]; database ids chebi:212090, pubchem:146683569, npatlas:NPA027172
- leptolyngbyalide C: C56H98O12, 962.7058 Da; class Fatty acid derivate, Macrocyclic polyketide; SMILES C=C(CC(CC(O)C(C)C(O)CC(O)C(C)(C)C(O)C/C(C)=C/C(O)C1(C)OC2CC(C)CC(O)CC(C)CC(C)=CC(=O)OC1C2)OC(=O)CCCCCCCCCCCCCCC)C(C)=O; structure evidence: NMR [PMID 31308532]; Mass spectrometry [PMID 31308532]; database ids chebi:212097, npatlas:NPA027173, pubchem:146683570